BMPR1A (Homo sapiens): relations recorded in INOH
These relations were computed from reaction records, so a cited paper may support only one of the underlying steps. Where INOH names a whole class, such as kinases, every member is listed, tested or not.

BMPR1A changes the state of AKT1 [PMID 13678960, 15996891, 16303314]; AKT2 [PMID 13678960, 15996891, 16303314]; AKT3 [PMID 13678960, 15996891, 16303314].
BMPR1A controls phosphorylation of AKT1 [PMID 15996891, 16303314]; AKT2 [PMID 15996891, 16303314]; AKT3 [PMID 15996891, 16303314].